Smcp (MGI:MGI:96945)
Organism: Mus musculus
Type: Gene Ontology causal activity model

Annotated activities:
- Smcp acts causally upstream of or within penetration of zona pellucida [genetic interaction: PMID 15051954]
- Smcp acts causally upstream of or within flagellated sperm motility [author statement supported by traceable reference: PMID 18689890]
- Smcp acts causally upstream of or within binding of sperm to zona pellucida [genetic interaction: PMID 15685642]
Other statements:
- Smcp (located in mitochondrial outer membrane) [author statement supported by traceable reference: PMID 11940662]